Pathway figure: Schematic representation of vitamin C biosynthetic pathways
Paper: Vitamin C in Plants: From Functions to Biofortification. Costantino Paciolla, et al. Antioxidants (Basel). 2019 Nov;8(11):519. PMC6912510, Figure 2

Caption: Schematic representation of vitamin C biosynthetic pathways. Different colors indicate different pathways. In grey, the myoinositol pathway; in green, the gulose pathway; in yellow, the d-mannose/l-galactose pathway; in orange, the galacturonate pathway. Represented in blue are the initial steps leading to GDP-d-mannose, which is a common precursor to the d-mannose/l-galactose and gulose pathways. A question mark indicates enzymes not identified in plants (more details are provided in the text). Abbreviations: AL, aldono lactonase; GalUR, d-galacturonate reductase; GDH, l-galactose dehydrogenase; GGP, GDP-l-galactose-phosphorylase; GGulP, GDP-l-gulose pyrophosphatase; GLDH, l-galactono-1,4-lactone dehydrogenase; GluUR, glucuronate reductase; GME, GDP-d-mannose epimerase; GMP, GDP-d-mannose pyrophosphorylase; GPP, l-galactose-1-phosphate phosphatase; GulDH, l-gulose dehydrogenase; GulPP, l-gulose-1-phosphate phosphatase; GulLO, gulonolactone oxidase; MIOX, myoinositol oxygenase; PGI, phosphoglucose isomerase; PME, pectin methyl esterase; PMI, phosphomannose isomerase; PMM, phosphomannose mutase.
